Drug: Raltegravir potassium (JAN/USAN)
KEGG drug D07133
Also called: Isentress (TN)

Properties:
* Formula: C20H20FN6O5. K
* Exact mass: 482.1116
* Mol weight: 482.51

Efficacy:
* Antiviral, HIV integrase inhibitor

Diseases:
* HIV-1 infection

Targets:
* HIV-1 integrase

Pathways of the targets:
* Viral genome structure (ko03230)
* Viral replication (ko03240)
* Viral life cycle - HIV-1 (ko03250)

Metabolism:
* Enzyme: UGT1A1

Class:
* Antiviral
* DG03107  Anti-HIV agent
* DG03135  HIV integrase inhibitor
* Metabolizing enzyme substrate
* DG02924  UGT substrate
* DG03183  UGT1A1 substrate

Classification:
* Anatomical Therapeutic Chemical (ATC) classification > J ANTIINFECTIVES FOR SYSTEMIC USE > J05 ANTIVIRALS FOR SYSTEMIC USE > J05A DIRECT ACTING ANTIVIRALS > J05AJ Integrase inhibitors > J05AJ01 Raltegravir
* USP drug classification > Antivirals > Anti-HIV Agents, Integrase Inhibitors (INSTI) > Raltegravir
* Therapeutic category of drugs in Japan > 6  Agents against pathologic organisms and parasites > 62  Chemotherapeutics > 625  Antivirals > 6250  Antivirals
* Drug groups > Antiviral > DG03107  Anti-HIV agent > DG03135  HIV integrase inhibitor > DG00666  Raltegravir
* Drug groups > Metabolizing enzyme substrate > DG02924  UGT substrate > DG03183  UGT1A1 substrate > DG00666  Raltegravir
* Drug classes > Antiviral > DG03107  Anti-HIV agent
* Antimicrobials > Antivirals > Genome replication inhibitor > HIV integrase inhibitor
* New drug approvals in the USA [br08319.html] > New molecular entities and new therapeutic biological products
* New drug approvals in Europe [br08329.html] > European public assessment reports (EPAR) authorised medicine
* New drug approvals in Japan [br08318.html] > Drugs with new active ingredients
* New drug approvals in the USA, Europe and Japan [br08328.html] > Approval dates by FDA, EMA and PMDA
* Drug metabolizing enzymes and transporters [br08309.html] > Drug metabolizing enzymes

Comment:
* Therapeutic category: 6250
* ATC code: J05AJ01
* Chemical structure group: DG00666
* Product (DG00666): D07133<JP/US>

Cross-references:
* CAS: 871038-72-1
* PubChem: 51091472
* LigandBox: D07133
* NIKKAJI: J2.601.657F
